Curated chemical-gene interactions, Comparative Toxicogenomics Database
Organism: Canis lupus familiaris

The compound results in decreased secretion of protein:
- REN (PMID 6093556)

Interactions in context:
- Vanadates inhibits the reaction [the compound results in decreased secretion of REN protein] (PMID 6093556)

Effects on cell and tissue processes:
- the compound results in increased cell death, in Kidney, Epithelial Cells, Cell Line (PMID 18392681, 21584679)
- the compound results in increased cell death, in Kidney Tubules, Collecting, Epithelial Cells, Cells, Cultured (PMID 12565842)
- the compound results in decreased cell population proliferation, in Muscle, Smooth, Vascular, Cells, Cultured (PMID 12763871)
- the compound results in increased cell population proliferation, in Muscle, Smooth, Vascular, Cells, Cultured (PMID 12763871)
- the compound results in decreased glomerular filtration, in Kidney (PMID 6093556)
- the compound inhibits the reaction [Nitroprusside results in increased monoatomic ion transport], in Lung, Arteries (PMID 9387189)
- the compound promotes the reaction [Acetazolamide results in increased positive regulation of urine volume], in Urinary Tract (PMID 6278951)
- the compound promotes the reaction [Ethacrynic Acid promotes the reaction [Acetazolamide results in increased positive regulation of urine volume]], in Urinary Tract (PMID 6278951)
- the compound promotes the reaction [Verapamil results in increased positive regulation of urine volume], in Kidney (PMID 6093556)
- the compound results in increased positive regulation of urine volume, in Kidney (PMID 6093556)
- the compound results in increased regulation of blood pressure, in Cardiovascular System (PMID 2548471, 6747837)
- Phentolamine inhibits the reaction [the compound results in increased regulation of blood pressure], in Cardiovascular System (PMID 6747837)
- [Sulpiride co-treated with the compound] results in increased regulation of blood pressure, in Cardiovascular System (PMID 6747837)
- the compound results in increased regulation of cell size, in Kidney, Epithelial Cells, Cell Line (PMID 18392681, 21584679)
- the compound results in increased regulation of cell size, in Kidney Tubules, Collecting, Epithelial Cells, Cells, Cultured (PMID 12565842)
- the compound results in decreased regulation of heart rate, in Cardiovascular System (PMID 6093556)
- the compound results in decreased regulation of heart rate, in Heart (PMID 2455848, 2767134)
- the compound results in increased regulation of heart rate, in Cardiovascular System (PMID 6404541, 6747837)
- Phentolamine inhibits the reaction [the compound results in increased regulation of heart rate], in Cardiovascular System (PMID 6747837)
- the compound inhibits the reaction [Acetazolamide results in increased renal sodium excretion], in Urinary Tract (PMID 6278951)
- the compound inhibits the reaction [Ethacrynic Acid promotes the reaction [Acetazolamide results in increased renal sodium excretion]], in Urinary Tract (PMID 6278951)
- the compound promotes the reaction [Verapamil results in increased renal sodium excretion], in Kidney (PMID 6093556)
- the compound results in increased renal sodium excretion, in Kidney (PMID 6093556)
- Vanadates promotes the reaction [the compound results in increased renal sodium excretion], in Kidney (PMID 6093556)
- the compound inhibits the reaction [Calcium Chloride results in increased vasoconstriction], in Forelimb, Blood Vessels (PMID 3014299)
- the compound results in increased vasoconstriction, in Coronary Vessels (PMID 2455848)
- the compound results in increased vasoconstriction, in Arteries (PMID 3440780)
- [Calcium Chloride co-treated with the compound] results in increased vasodilation, in Forelimb, Blood Vessels (PMID 3014299)
- the compound inhibits the reaction [Nitroprusside results in increased vasodilation], in Lung, Arteries (PMID 9387189)
- the compound inhibits the reaction [Potassium Chloride results in increased vasodilation], in Forelimb, Blood Vessels (PMID 3014299)
- the compound results in increased vasodilation, in Kidney, Blood Vessels (PMID 6747837)
- Phentolamine inhibits the reaction [the compound results in increased vasodilation], in Kidney, Blood Vessels (PMID 6747837)

Compound: Ouabain (MeSH D010042)
